Organism: Talaromyces stipitatus ATCC 10500
Core enzymes: NR-PKS

Genes, in cluster order
- tsL3/tropJ (TSTA_117720; EED17997.1; 266 aa, -): decarboxylase TsL3/TropJ
- tsL2/tropD (TSTA_117730; EED17998.1; 514 aa, -): cytochrome P450 monooxygenase TsL2/TropD
- tsL1/tropB (TSTA_117740; EED18000.1; 447 aa, -): FAD-dependent monooxygenase TsL1/TropB
- tspks1/tropA (TSTA_117750; EED18001.1; 2661 aa, +): polyketide synthase TsPKS1/TropA. EC 2.3.1.94
- tsR1/tropI (TSTA_117760; EED18002.1; 254 aa, -): hydrolase TsR1/TropI
- tsR2 (TSTA_117770; EED18004.1; 516 aa, +): major facilitator superfamily transporter TsR2
- tsR3/tropF (TSTA_117780; EED18005.1; 306 aa, -): hydrolase TsR3/TropF
- tsR4/TropH (TSTA_117790; EED18006.1; 515 aa, +): aldehyde dehydrogenase TsR4/TropH. EC 1.2.1.8
- tsR5/tropC (TSTA_117800; EED18007.1; 325 aa, -): 2OG-Fe(II)-dependent dioxygenase TsR5/TropC
- tsR6/tropK (TSTA_117810; EED18008.1; 574 aa, -): transcription factor TsR6/TropK
- tsR7/tropE (TSTA_117820; EED18010.1; 266 aa, +): short-chain dehydrogenase/reductase TsR7/TropE
- TSTA_117830 (EED18011.1; 155 aa, -): hypothetical protein TSTA_117830
- TSTA_117840 (EED18012.1; 149 aa, -): hypothetical protein TSTA_117840
- tsR9 (TSTA_117850; EED18013.1; 617 aa, +): transcription factor TsR9
- tsR10/tropG (TSTA_117860; EED18014.1; 329 aa, -): short-chain dehydrogenase/reductase TsR10/TropG

References: PMID 22508998, doi:10.1073/pnas.1201469109

The cluster makes stipitatic acid (FunBGCs FBGC00219).